SBML model, repository biomodels-net/path2models: Thyroid cancer

Organism: Homo sapiens
Annotated as: KEGG hsa05216

Model of “Thyroid cancer” in “Homo sapiens (human)”
Thyroid cancer is the most common endocrine malignancy and accounts for the majority of endocrine cancer- related deaths each year. More than 95% of thyroid carcinomas are derived from follicular cells. Their behavior varies from the indolent growing, well-differentiated papillary and follicular carcinomas (PTC and FTC, respectively) to the extremely aggressive undifferentiated carcinoma (UC). Somatic rearrangements of RET and TRK are almost exclusively found in PTC and may be found in early stages. The most distinctive molecular features of FTC are the prominence of aneuploidy and the high prevalence of RAS mutations and PAX8-PPAR{gamma} rearrangements. p53 seems to play a crucial role in the dedifferentiation process of thyroid carcinoma.
Original Entry
KGML comment: “Creation date: Mar 31, 2009 09:47:13 +0900 (JST)”
KGML version was: 0.71

Compartments: Thyroid cancer (size 1)

Species
- NRAS: symbol qual_NRAS; KEGG hsa:3265; KEGG hsa:3845; KEGG hsa:4893; GeneID 3265; GeneID 3845; GeneID 4893; OMIM:190020; OMIM:190070. Original Kegg Entry Description for “HRAS, C-BAS/HAS, C-H-RAS, C-HA-RAS1, CTLO, H-RASIDX, HAMSV, HRAS1, K-RAS, N-RAS, RASH1”: v-Ha-ras Harvey rat sarcoma viral oncogene homolog Description for “KRAS, C-K-RAS, K-RAS2A, K-RAS2B, K-RAS4A, K-RAS4B, KI-RAS, KRAS1, KRAS2, NS, NS3, RASK2”: v-Ki-ras2 Kirsten rat sarcoma viral oncogene homolog Description for “NRAS, ALPS4, N-ras, NRAS1, NS6”: neuroblastoma RAS viral (v-ras) oncogene homolog
- PPARG: symbol qual_PPARG; KEGG hsa:5468; GeneID 5468; OMIM:601487; Ensembl ENSG00000132170; UniProt P37231 PPARG; UniProt D2KUA6; hgnc HGNC:9236. Original Kegg Entry Description for “PPARG, CIMT1, GLM1, NR1C3, PPARG1, PPARG2, PPARgamma”: peroxisome proliferator-activated receptor gamma
- BRAF: symbol qual_BRAF; KEGG hsa:673; GeneID 673; OMIM:164757; Ensembl ENSG00000157764; UniProt P15056 BRAF; hgnc HGNC:1097; EC 2.7.11.1. Original Kegg Entry Description for “BRAF, B-RAF1, BRAF1, FLJ95109, MGC126806, MGC138284, NS7, RAFB1”: v-raf murine sarcoma viral oncogene homolog B1 (EC:2.7.11.1)
- MAPK: symbol qual_MAPK; KEGG hsa:5594; KEGG hsa:5595; GeneID 5594; GeneID 5595; OMIM:176948; OMIM:601795; Ensembl ENSG00000100030; Ensembl ENSG00000102882. Original Kegg Entry Description for “MAPK1, ERK, ERK2, ERT1, MAPK2, P42MAPK, PRKM1, PRKM2, p38, p40, p41, p41mapk”: mitogen-activated protein kinase 1 Description for “MAPK3, ERK-1, ERK1, ERT2, HS44KDAP, HUMKER1A, MGC20180, P44ERK1, P44MAPK, PRKM3, p44-ERK1, p44-MAPK”: mitogen-activated protein kinase 3
- MAP2K: symbol qual_MAP2K; KEGG hsa:5604; KEGG hsa:5605; GeneID 5604; GeneID 5605; OMIM:176872; OMIM:601263; Ensembl ENSG00000169032; Ensembl ENSG00000126934. Original Kegg Entry Description for “MAP2K1, MAPKK1, MEK1, MKK1, PRKMK1”: mitogen-activated protein kinase kinase 1 (EC:2.7.12.2) Description for “MAP2K2, FLJ26075, MAPKK2, MEK2, MKK2, PRKMK2”: mitogen-activated protein kinase kinase 2 (EC:2.7.12.2)
- PAX8: symbol qual_PAX8; KEGG hsa:5468; KEGG hsa:7849; GeneID 5468; GeneID 7849; OMIM:601487; OMIM:167415; Ensembl ENSG00000132170; Ensembl ENSG00000125618. Original Kegg Entry Description for “PPARG, CIMT1, GLM1, NR1C3, PPARG1, PPARG2, PPARgamma”: peroxisome proliferator-activated receptor gamma Description for “PAX8”: paired box 8
- TP53: symbol qual_TP53; KEGG hsa:7157; GeneID 7157; OMIM:191170; Ensembl ENSG00000141510; UniProt P04637 TP53; UniProt Q53GA5; hgnc HGNC:11998. Original Kegg Entry Description for “TP53, FLJ92943, LFS1, P53, TRP53”: tumor protein p53
- RXR: symbol qual_RXR; KEGG hsa:6256; KEGG hsa:6257; KEGG hsa:6258; GeneID 6256; GeneID 6257; GeneID 6258; OMIM:180245; OMIM:180246. Original Kegg Entry Description for “RXRA, FLJ00280, FLJ00318, FLJ16020, FLJ16733, MGC102720, NR2B1”: retinoid X receptor, alpha Description for “RXRB, DAUDI6, H-2RIIBP, MGC1831, NR2B2, RCoR-1”: retinoid X receptor, beta Description for “RXRG, NR2B3, RXRC”: retinoid X receptor, gamma
- CTNNB1: symbol qual_CTNNB1; KEGG hsa:1499; GeneID 1499; OMIM:116806; Ensembl ENSG00000168036; UniProt P35222 CTNNB1; hgnc HGNC:2514. Original Kegg Entry Description for “CTNNB1, CTNNB, DKFZp686D02253, FLJ25606, FLJ37923”: catenin (cadherin-associated protein), beta 1, 88kDa
- MYC: symbol qual_MYC; KEGG hsa:4609; GeneID 4609; OMIM:190080; Ensembl ENSG00000136997; UniProt P01106 MYC; hgnc HGNC:7553. Original Kegg Entry Description for “MYC, MRTL, bHLHe39, c-Myc”: v-myc myelocytomatosis viral oncogene homolog (avian)
- CDH1: symbol qual_CDH1; KEGG hsa:999; GeneID 999; OMIM:192090; Ensembl ENSG00000039068; UniProt P12830 CDH1; UniProt A8K1U7 CDH1; hgnc HGNC:1748. Original Kegg Entry Description for “CDH1, Arc-1, CD324, CDHE, ECAD, LCAM, UVO”: cadherin 1, type 1, E-cadherin (epithelial)
- CCND1: symbol qual_CCND1; KEGG hsa:595; GeneID 595; OMIM:168461; Ensembl ENSG00000110092; UniProt P24385 CCND1; UniProt Q6FI00; hgnc HGNC:1582. Original Kegg Entry Description for “CCND1, BCL1, D11S287E, PRAD1, U21B31”: cyclin D1
- CCDC6: symbol qual_CCDC6; KEGG hsa:5979; KEGG hsa:8030; KEGG hsa:8031; GeneID 5979; GeneID 8030; GeneID 8031; OMIM:164761; OMIM:601985. Original Kegg Entry Description for “RET, CDHF12, CDHR16, HSCR1, MEN2A, MEN2B, MTC1, PTC, RET-ELE1, RET51”: ret proto-oncogene Description for “CCDC6, D10S170, FLJ32286, H4, PTC, TPC, TST1”: coiled-coil domain containing 6 Description for “NCOA4, ARA70, DKFZp762E1112, ELE1, PTC3, RFG”: nuclear receptor coactivator 4
- NTRK1: symbol qual_NTRK1; KEGG hsa:10342; KEGG hsa:4914; KEGG hsa:7170; KEGG hsa:7175; GeneID 10342; GeneID 4914; GeneID 7170; GeneID 7175. Original Kegg Entry Description for “TFG, FLJ36137, TF6, TRKT3”: TRK-fused gene Description for “NTRK1, DKFZp781I14186, MTC, TRK, TRK1, TRKA, Trk-A, p140-TrkA”: neurotrophic tyrosine kinase, receptor, type 1 Description for “TPM3, FLJ41118, MGC14582, MGC3261, MGC72094, NEM1, OK/SW-cl.5, TM-5, TM3, TM30, TM30nm, TM5, TPMsk3, TRK, hTM5, hscp30”: tropomyosin 3 Description for “TPR”: translocated promoter region (to activated MET oncogene)
- TCF7: symbol qual_TCF7; KEGG hsa:51176; KEGG hsa:6932; KEGG hsa:6934; KEGG hsa:83439; GeneID 51176; GeneID 6932; GeneID 6934; GeneID 83439. Original Kegg Entry Description for “LEF1, DKFZp586H0919, FLJ46390, TCF10, TCF1ALPHA, TCF7L3”: lymphoid enhancer-binding factor 1 Description for “TCF7, FLJ36364, MGC47735, TCF-1”: transcription factor 7 (T-cell specific, HMG-box) Description for “TCF7L2, TCF-4, TCF4”: transcription factor 7-like 2 (T-cell specific, HMG-box) Description for “TCF7L1, TCF-3, TCF3”: transcription factor 7-like 1 (T-cell specific, HMG-box)
- MAPK signaling pathway: symbol qual_MAPK_signaling_pathway; KEGG hsa04010. Original Kegg Entry MAPK signaling pathway - Homo sapiens (human)
- PPAR signaling pathway: symbol qual_PPAR_signaling_pathway; KEGG hsa03320. Original Kegg Entry PPAR signaling pathway - Homo sapiens (human)
- p53 signaling pathway: symbol qual_p53_signaling_pathway; KEGG hsa04115. Original Kegg Entry p53 signaling pathway - Homo sapiens (human)
- Adherens junction: symbol qual_Adherens_junction; KEGG hsa04520; GO:0005912. Original Kegg Entry Adherens junction - Homo sapiens (human)
- Wnt signaling pathway: symbol qual_Wnt_signaling_pathway; KEGG hsa04310; GO:0016055. Original Kegg Entry Wnt signaling pathway - Homo sapiens (human)

Logical rules
- NRAS: 
   inputs: CCDC6 (regulates)
- NRAS: 
   inputs: NTRK1 (regulates)
- BRAF: 
   inputs: NRAS (activates)
- MAP2K: 
   inputs: BRAF (activates)
- MAP2K: 
   inputs: BRAF (activates)
- MAPK: 
   inputs: MAP2K (activates)
- MAP2K: 
   inputs: BRAF (activates)
- MAPK: 
   inputs: MAP2K (activates)
- BRAF: 
   inputs: NRAS (activates)
- RXR: 
   inputs: PAX8 (regulates)
- CDH1: 
   inputs: CTNNB1 (regulates)
- TCF7: 
   inputs: CTNNB1 (activates)
- MYC: 
   inputs: TCF7 (activates)
- CCND1: 
   inputs: TCF7 (activates)